Reaction catalysed:
- N,N-dimethyl-1,4-phenylenediamine + aniline + 2 NADP(+) = 4-(dimethylamino)azobenzene + 2 NADPH + 2 H(+)
Rhea reactions: N,N-dimethyl-1,4-phenylenediamine + aniline + 2 NADP(+) = 4-(dimethylamino)azobenzene + 2 NADPH + 2 H(+) (RHEA:16269)

Swiss-Prot proteins (1 in 1 organisms):
- Bacillus sp. (strain OY1-2): azr (Q9FAW5)

This is EC 1.7.1.6, azobenzene reductase.
Other names: azo-dye reductase; azoreductase; azo reductase; dibromopropylaminophenylazobenzoic azoreductase; dimethylaminobenzene reductase; methyl red azoreductase; N,N-dimethyl-4-phenylazoaniline azoreductase; NAD(P)H:1-(4'-sulfophenylazo)-2-naphthol oxidoreductase; NADPH:4-(dimethylamino)azobenzene oxidoreductase; NADPH-dependent azoreductase; NC-reductase; new coccine (NC)-reductase; nicotinamide adenine dinucleotide (phosphate) azoreductase; orange I azoreductase; orange II azoreductase; p-aminoazobenzene reductase; p-dimethylaminoazobenzene azoreductase
Class: Oxidoreductases (EC 1.-.-.-) > Acting on other nitrogenous compounds as donors (EC 1.7.-.-) > With NAD(+) or NADP(+) as acceptor (EC 1.7.1.-)
Comments:
- The reaction occurs in the reverse direction to that shown above.
- Other azo dyes, such as Methyl Red, Rocceline, Solar Orange and Sumifix Black B can also be reduced.
- Formerly EC 1.6.6.7.
